ST8SIA5 (Homo sapiens): relations recorded in Recon X
The pairs below are inferred automatically from reactions and complexes. Any citations are for those, not for the pair itself.

ST8SIA5 catalyses a step that follows the step catalysed by SLC35A1 [PMID 7559389, 8631981, 8910600, 9010752, 9199191, 9644260 and 5 more]; ST3GAL2 [PMID 9199191, 9266697]; ST3GAL6 [PMID 9199191, 10206952]; ST6GALNAC2 [PMID 9199191]; ST6GALNAC3 [PMID 9199191]; ST6GALNAC5 [PMID 9199191]; ST6GALNAC6 [PMID 9199191]; ST8SIA1 [PMID 9199191].
ST8SIA5 catalyses a step that precedes the step catalysed by CHPT1 [PMID 9199191, 10191259, 12221122]; SLC33A1 [PMID 9199191]; SLC35A1 [PMID 7559389, 8631981, 8910600, 9010752, 9199191, 9644260 and 5 more].
ST8SIA5 controls consumption of CMP-N-acetyl-beta-neuraminate(2-) [PMID 7559389, 8631981, 8910600, 9199191, 9826427, 11279095 and 1 more]; alpha-N-acetylneuraminosyl-(2->3)-beta-D-galactosyl-(1->3)-N-acetyl-beta-D-galactosaminyl-(1->4)-[alpha-N-acetylneuraminosyl-(2->3)]-beta-D-galactosyl-(1->4)-beta-D-glucosyl-(1<->1')-N-acylsphingosine(2-) [PMID 8910600, 9199191, 34982351]; alpha-Neu5Ac-(2->3)-beta-D-Gal-(1->3)-beta-D-GalNAc-(1->4)-[alpha-Neu5Ac-(2->8)-alpha-Neu5Ac-(2->3)]-beta-D-Gal-(1->4)-beta-D-Glc-(1<->1')-Cer [PMID 9199191]; alpha-Neu5Ac-(2->3)-beta-D-Gal-(1->3)-beta-D-GalNAc-(1->4)-beta-D-Gal-(1->4)-beta-D-Glc-(1<->1')-Cer [PMID 9199191]; alpha-Neu5NAc-(2->8)-alpha-Neu5NAc-(2->3)-beta-D-Gal-(1->4)-beta-D-Glc-(1<->1')-Cer [PMID 9199191]; alpha-Neup5Ac-(2->3)-beta-D-Galp-(1->3)-beta-D-GalpNAc-(1->4)-[alpha-Neup5Ac-(2->8)-alpha-Neup5Ac-(2->8)-alpha-Neup5Ac-(2->3)]-beta-D-Galp-(1->4)-beta-D-Glcp-(1<->1')-Cer [PMID 9199191]; alpha-Neup5NAc-(2->3)-beta-D-Galp-(1->4)-beta-D-GlcpNAc-(1->3)-beta-D-Galp-(1->4)-beta-D-Glcp-(1<->1')-Cer [PMID 9199191].
ST8SIA5 controls production of N-acetylneuraminyl-(2->8)-N-acetylneuraminyl-(2->8)-N-acetylneuraminyl-(2->3)-beta-D-galactosyl-(1->4)-beta-D-glucosyl-(1<->1')-N-acylsphingosine [PMID 9199191]; alpha-Neu5Ac-(2->8)-alpha-Neu5Ac-(2->3)-beta-Gal-(1->3)-beta-GalNAc-(1->4)-[alpha-Neu5Ac-(2->3)]-beta-Gal-(1->4)-beta-Glc-(1<->1')-Cer [PMID 9199191]; alpha-Neu5Ac-(2->8)-alpha-Neu5Ac-(2->3)-beta-Gal-(1->3)-beta-GalNAc-(1->4)-beta-Gal-(1->4)-beta-Glc-(1<->1')-Cer [PMID 9199191]; alpha-Neu5Ac-(2->8)-alpha-Neu5Ac-(2->3)-beta-Gal-D-(1->3)-beta-D-GalNAc-(1->4)-[alpha-Neu5Ac-(2->8)-alpha-Neu5Ac-(2->3)]-beta-D-Gal-(1->4)-beta-D-Glc-(1<->1')-Cer [PMID 9199191]; cytidine 5'-monophosphate(2-) [PMID 7559389, 8631981, 8910600, 9199191, 9826427, 11279095 and 1 more].